Relations of Homo sapiens AK2 in HumanCyc, through Pathway Commons
These relations were computed from reaction records, so a cited paper may support only one of the underlying steps.

AK2 catalyses a step that follows the step catalysed by AACS [PMID 5484814, 6182143, 7061490, 12623130, 20102333, 23396451]; AARS1 [PMID 5484814, 6182143, 7654687, 16906134]; AARS2; ACSBG1 [PMID 5484814, 6182143, 10954726, 12975357, 16371355]; ACSBG2 [PMID 5484814, 6182143, 10954726, 12975357, 16371355]; ACSF3 [PMID 21846720]; ACSL1 [PMID 195572, 5484814, 6182143, 8843353, 9434148, 9784915 and 7 more]; ACSL3 [PMID 195572, 5484814, 6182143, 8843353, 9434148, 9784915 and 11 more]; ACSL6 [PMID 5484814, 6182143, 10548543, 15655248, 17379924, 17681178]; ACSM1 [PMID 195572, 3297476, 8843353, 9434148, 10434065, 11470804 and 1 more]; ACSM3; ACSM4; ACSM5; ACSM6; ACSS1 [PMID 195572, 4326157, 8843353, 9434148, 11150295, 11485571]; ACSS2 [PMID 5484814, 6182143, 10843999]; ACSS3; ADPGK [PMID 5484814, 6182143, 22219026, 23168256]; ADPRM [PMID 5484814, 6182143, 17052728, 18462755, 21389046, 25692488]; ASNS [PMID 2564390, 5484814, 6182143]; ASS1 [PMID 518841, 5484814, 6182143, 6766737, 17496144, 18263583 and 2 more]; BPNT1 [PMID 5484814, 6182143, 10224133]; BPNT2 [PMID 21549350]; CARS1 [PMID 5484814, 6182143, 11347887]; CARS2.
AK2 catalyses a step that follows the step catalysed by CTU1 [PMID 19151091]; CTU2 [PMID 19151091]; DARS1 [PMID 5484814, 6182143, 8052601, 8078941, 8188258, 8449960 and 5 more]; DARS2; EARS2; ENPP1 [PMID 5484814, 6182143, 8001561]; ENPP3; ENTPD1 [PMID 8529670, 8955160]; ENTPD3; ENTPD8; EPRS1 [PMID 1556743, 1988429, 2227938, 3290852, 5484814, 6182143 and 9 more]; FARS2; FARSA [PMID 5484814, 6182143, 11858721]; FARSB [PMID 5484814, 6182143, 11858721]; FHIT; GARS1 [PMID 5484814, 6182143, 12690580]; GPHN [PMID 5484814, 6182143, 9990024, 11095995]; HARS1 [PMID 5484814, 6182143, 11829477]; HARS2; IARS1 [PMID 5484814, 6182143, 8052601, 8078941, 8188258, 8449960 and 5 more]; IARS2; KARS1 [PMID 5484814, 6182143, 8052601, 8078941, 8188258, 8449960 and 5 more]; LARS1 [PMID 5484814, 6182143, 8052601, 8078941, 8188258, 8449960 and 5 more]; LARS2; MARS1 [PMID 5484814, 6182143, 8052601, 8078941, 8188258, 8449960 and 5 more].
AK2 catalyses a step that follows the step catalysed by MARS2; NADSYN1 [PMID 5484814, 6182143, 12547821]; NARS1 [PMID 5484814, 6182143, 9421509]; NARS2; NUDT5 [PMID 5484814, 6182143, 17052728, 18462755, 21389046, 25692488]; NUDT9; PARS2; PPCS [PMID 5484814, 6182143, 11923312, 12906824]; PRPS1 [PMID 4328836, 5484814, 6182143, 8253776]; PRPS1L1 [PMID 4328836, 5484814, 6182143]; PRPS2 [PMID 4328836, 5484814, 6182143, 8253776]; QARS1 [PMID 5484814, 6182143, 8052601, 8078941, 8188258, 8449960 and 5 more]; RARS1 [PMID 5484814, 6182143, 8052601, 8078941, 8188258, 8449960 and 5 more]; RARS2; SARS1 [PMID 5484814, 6182143, 7540217, 8890909, 9431993, 9637248]; SARS2; SEPHS1; SEPHS2 [PMID 5484814, 6182143, 15534230]; SLC27A2 [PMID 5484814, 6182143, 10198260, 10479480, 10749848, 11980911 and 2 more]; SLC27A4 [PMID 15653672]; SLC27A5 [PMID 5484814, 6182143, 10479480, 10749848, 11980911]; TARS1 [PMID 5484814, 6182143, 7118399]; TARS2; TARS3; TKFC [PMID 4688871].
AK2 catalyses a step that follows the step catalysed by TPK1 [PMID 5484814, 6182143, 11342111, 11342117, 11435118]; TRPM2; VARS1 [PMID 5484814, 6182143, 8428657]; VARS2; WARS1 [PMID 1373391, 1761529, 5484814, 6182143, 14660560]; WARS2; YARS1 [PMID 5484814, 6182143, 14671330, 16429158]; YARS2.
AK2 catalyses a step that precedes the step catalysed by ADPGK [PMID 5484814, 6182143, 22219026, 23168256]; ATP5F1A [PMID 195572, 8843353, 9434148, 11485571, 11959398, 12110673 and 1 more]; ATP5F1B [PMID 195572, 8843353, 9434148, 11485571, 11959398, 12110673 and 1 more]; ATP5F1C [PMID 195572, 8843353, 9434148, 11485571, 11959398, 12110673 and 1 more]; ATP5F1D [PMID 195572, 8843353, 9434148, 11485571, 11959398, 12110673 and 1 more]; ATP5F1E [PMID 195572, 8843353, 9434148, 11485571, 11959398, 12110673 and 1 more]; ATP5MC1 [PMID 195572, 8843353, 9434148, 11485571, 11959398, 12110673 and 1 more]; ATP5MC2 [PMID 195572, 8843353, 9434148, 11485571, 11959398, 12110673 and 1 more]; ATP5MC3 [PMID 195572, 8843353, 9434148, 11485571, 11959398, 12110673 and 1 more]; ATP5ME [PMID 195572, 8843353, 9434148, 11485571, 11959398, 12110673 and 1 more]; ATP5MF [PMID 195572, 8843353, 9434148, 11485571, 11959398, 12110673 and 1 more]; ATP5MG [PMID 195572, 8843353, 9434148, 11485571, 11959398, 12110673 and 1 more]; ATP5PB [PMID 195572, 8843353, 9434148, 11485571, 11959398, 12110673 and 1 more]; ATP5PD [PMID 195572, 8843353, 9434148, 11485571, 11959398, 12110673 and 1 more]; ATP5PF [PMID 195572, 8843353, 9434148, 11485571, 11959398, 12110673 and 1 more]; ATP5PO [PMID 12110673]; ATP6V0A1 [PMID 9572882, 9916796, 10888887, 18157129, 18632794, 19113919]; ATP6V0B [PMID 9572882, 9916796, 10888887, 18157129, 18632794, 19113919]; ATP6V0C [PMID 9572882, 9916796, 10888887, 18157129, 18632794, 19113919]; ATP6V0D1 [PMID 9572882, 9916796, 10888887, 18157129, 18632794, 19113919]; ATP6V0E1 [PMID 9572882, 9916796, 10888887, 18157129, 18632794, 19113919]; ATP6V1A [PMID 9572882, 9916796, 10888887, 18157129, 18632794, 19113919]; ATP6V1B2 [PMID 9572882, 9916796, 10888887, 18157129, 18632794, 19113919]; ATP6V1C1 [PMID 9572882, 9916796, 10888887, 18157129, 18632794, 19113919]; ATP6V1D [PMID 9572882, 9916796, 10888887, 18157129, 18632794, 19113919].
AK2 catalyses a step that precedes the step catalysed by ATP6V1E1 [PMID 9572882, 9916796, 10888887, 18157129, 18632794, 19113919]; ATP6V1F [PMID 9572882, 9916796, 10888887, 18157129, 18632794, 19113919]; ATP6V1G1 [PMID 9572882, 9916796, 10888887, 18157129, 18632794, 19113919]; ATP6V1H [PMID 9572882, 9916796, 10888887, 18157129, 18632794, 19113919]; ATPAF1 [PMID 12110673]; ATPAF2 [PMID 12110673]; MT-ATP6 [PMID 12110673]; MT-ATP8 [PMID 12110673]; PKLR [PMID 1896471, 2040271, 3126495, 5484814, 6182143, 11960989 and 4 more]; PKM [PMID 1854723, 1896471, 2040271, 3126495, 5484814, 6182143 and 5 more]; VPS9D1 [PMID 12110673].